# CAV1 (caveolin 1)

Organism: Homo sapiens
Source: PhosphoSitePlus regulatory sites

Modified sites with a known effect (9):
- K5 ubiquitylation: ___MSGGkYVDSEGH | function: molecular association, regulation; intracellular localization | protein binding: UBXN6 (induced); VCP (induced) | PMID 23335559; 33053168
- Y14 phosphorylation: VDSEGHLyTVPIREQ | function: activity, induced; molecular association, regulation; intracellular localization; enzymatic activity, altered; phosphorylation | process: cell cycle regulation; carcinogenesis, induced; cell motility, induced; apoptosis, induced; cell adhesion, induced; cell adhesion, inhibited; signaling pathway regulation; cell growth, induced; cell motility, altered; cell growth, altered; endocytosis, inhibited; transcription, altered; endocytosis, induced; cell adhesion, altered; cytoskeletal reorganization; autophagy, inhibited | protein binding: CSK (induced); GRB7 (induced); SHP-2 (induced); CDC42 (induced); MMP9 (induced); MFN2 (induced); RCV1 (disrupted); CTNNB1 (induced); DRP1 (induced); TRAF2 (induced) | PMID 11075810; 11805080; 12135605; 12925753; 15466865; 15692085; 16332692; 17190831; 18347068; 18922892; 20228056; 21705803; 24427291; 24632723; 29371975; 33050149; 33928090; 34321069; 35413643; 35954304; 36421712
- K26 ubiquitylation: REQGNIYkPNNKAMA | function: molecular association, regulation; intracellular localization | protein binding: UBXN6 (induced); VCP (induced) | PMID 23335559; 33053168
- K30 ubiquitylation: NIYKPNNkAMADELS | function: molecular association, regulation; intracellular localization | protein binding: UBXN6 (induced); VCP (induced) | PMID 23335559; 33053168
- K39 ubiquitylation: MADELSEkQVYDAHT | function: molecular association, regulation; intracellular localization | protein binding: UBXN6 (induced); VCP (induced) | PMID 23335559; 33053168
- K47 ubiquitylation: QVYDAHTkEIDLVNR | domain Caveolin | function: protein degradation; molecular association, regulation; ubiquitination; intracellular localization | protein binding: UBXN6 (induced); VCP (induced) | note: Downregulation of RNF219 by silencing circGNB1 or overexpressing miR-152-3p promotes CAV1 ubiquitination at K47 and degradation of caveolin1 | PMID 23335559; 33053168; 37537733
- K57 ubiquitylation: DLVNRDPkHLNDDVV | domain Caveolin | function: molecular association, regulation; intracellular localization | protein binding: UBXN6 (induced); VCP (induced) | PMID 23335559; 33053168
- S80 phosphorylation: AEPEGTHsFDGIWKA | domain Caveolin | process: carcinogenesis, inhibited; apoptosis, induced | note: Unfolded protein response inhibited;  ER stress-induced apoptosis inhibited | PMID 32811828
- S168 phosphorylation: EAVGKIFsNVRINLQ | function: molecular association, regulation | process: cell motility, induced | protein binding: HSC70 (induced) | PMID 37973552

Protein type: Adaptor/scaffold; Motility/polarity/chemotaxis; Nuclear receptor co-regulator
UniProt: Q03135
